MNXR99862: Glycerol-3-phosphate acyltransferase (C18:1)

Reaction: sn-glycerol 3-phosphate + Cis-octadec-11-enoyl-[acyl-carrier protein] (n-C18:1) = 1-(11E-octadecenoyl)-sn-glycero-3-phosphate + acyl carrier protein
Not balanced or not checked.
Compounds:
- sn-glycerol 3-phosphate (MNXM66; chebi:57597), C3H7O6P, charge -2, SMILES O=P([O-])([O-])OC[C@H](O)CO
- Cis-octadec-11-enoyl-[acyl-carrier protein] (n-C18:1) (MNXM89950; biggM:octeACP), C29H53N2O8PS*, charge -1, SMILES [*]OP(=O)([O-])OCC(C)(C)C(O)C(=O)NCCC(=O)NCCSC(=O)CCCCCCCCCCCCCCCC=C
- 1-(11E-octadecenoyl)-sn-glycero-3-phosphate (MNXM732145; slm:000020617), C21H39O7P, charge -2, SMILES CCCCCC/C=C/CCCCCCCCCC(=O)OC[C@@H](O)COP(=O)([O-])[O-]
- acyl carrier protein (named as in the source reaction)
EC numbers: 2.3.1.15 (glycerol-3-phosphate 1-O-acyltransferase)

The same reaction in each source database:
- BiGG G3PAT181 (Glycerol-3-phosphate acyltransferase (C18:1)): 1-octadec-11-enoyl-sn-glycerol 3-phosphate + Acyl carrier protein = Glycerol 3-phosphate + Cis-octadec-11-enoyl-[acyl-carrier protein] (n-C18:1)
- BiGG G3PAT181h (Glycerol-3-phosphate acyltransferase ((11Z)-C18:1)): 1-octadec-11-enoyl-sn-glycerol 3-phosphate + Acyl carrier protein = Glycerol 3-phosphate + Cis-octadec-11-enoyl-[acyl-carrier protein] (n-C18:1)
